# ScrR regulon

Organism: Erwinia carotovora subsp. atroseptica SCRI1043
Source: RegPrecise 3
Regulator type: Transcription factor
Regulation mode: repressor
Size: 5 genes in 2 operons
Method: comparative genomics reconstruction; positions are relative to the first gene's start codon

Regulated operons:
Operon scrK
  Site: TAGCTAAACCGATTCTTCTA at -61 (score 5.5)
  scrK (ECA0364): Fructokinase (EC 2.7.1.4)
Operon scrY-scrA-scrB-scrR
  Site: AAGAAAAACCGGTTTAGCAA at -79 (score 6.1)
  scrY (ECA0363): Putative sucrose porin
  scrA (ECA0362): PTS system sucrose-specific EIIBC component, EC=2.7.1.69
  scrB (ECA0361): Sucrose-6-phosphate hydrolase (sucrase) EC=3.2.1.26
  scrR (ECA0360): Sucrose operon repressor ScrR, LacI family

Biological process: Sucrose utilization
Effector: Sucrose-6-phosphate
Regulator family: LacI
Regulator locus tag: ECA0360
Regulog: ScrR - Enterobacteriales
